Pathway figure: PTEN-mediated control of cancer stem cells (CSCs) hallmarks
Paper: PTEN Tumor-Suppressor: The Dam of Stemness in Cancer. Francesca Luongo, et al. Cancers (Basel). 2019 Aug;11(8):1076. PMC6721423, Figure 1
Automatic matches of the figure's words to Homo sapiens gene names (unchecked): IL6R, CXCR4, MIR17, S100A4, MIR216A, MIR20A, MIR10B, MIR200C, PTEN, MIR21, MIR106B, MIR221, MIR222, BMI1, PRMT5, IL6, STAT3, MTOR, GSK3B, MAOA, PAX7, CAT

Caption: Mechanisms of PTEN-mediated control of cancer stem cells (CSCs) hallmarks. PTEN deficiency promotes self-renewal through inhibitory phosphorylation of FoxO3a [,] and GSK3β, which increases nuclear β-catenin localization []. Furthermore, it induces STAT3 activation by NFkB-mediated IL6 transcription [] and CXCR4 expression []. MicroRNAs (miR-10b [], miR-21 [], miR-106b [] and TGFβ-induced miR-216a []) and PRMT5-mediated methylation [] are also involved in the downregulation of PTEN and regulation of self-renewal. Hyperactive AKT acts on cell cycle stimulating proliferation trough PAX7 [], cyclinD1 [] or C-MYC []. PTEN loss may trigger G0 cell cycle arrest and quiescence of CSCs [,,,,,,,]. Activation of mTOR is required for CSC survival and can be associated with the activation of collateral pro-survival pathways such as HIF-1α []. S100A4 [] and BMI1 [], along with several miRNAs (miR-20a/miR-200c [], miR-17, miR-221/222 []) impair PTEN function, thus promoting EMT and metastatic progression. The lncRNA-GAEA inhibits PTEN lipid phosphatase activity, switching on its protein phosphatase activity and promoting the accumulation of EMT master regulators such as TWIST, SNAIL, and YAP []. Moreover, activation of the RAS/MAPK pathway [], NOTCH1 signaling [], and MAOA [] cooperate with PTEN/PI3K/AKT axis to promote the EMT program.
